Relations of Homo sapiens MIR1293 in Comparative Toxicogenomics Database, through Pathway Commons

MIR1293 is affected by chromium(6+) [PMID 35101437].